# LRP1 mutation
KEGG variant 4035v1, Homo sapiens
Type: Loss of function
Gene: LRP1  prolow-density lipoprotein receptor-related protein 1 preproprotein

[Variations]
- mutations; OmimVar: 107770

[Networks]
- Efferocytosis (nt06535)

[Diseases]
- Keratosis pilaris atrophicans (H00750)

[References]
- Klar J et al. Whole exome sequencing identifies LRP1 as a pathogenic gene in autosomal recessive keratosis pilaris atrophicans. J Med Genet 52:599-606 (2015) PMID:26142438
